Regulon: speF regulon
Organism: Bartonella quintana str. Toulouse
Source: RegPrecise 3
Regulator type: RNA regulatory element
Size: 1 genes in 1 operons
Method: comparative genomics reconstruction; positions are relative to the first gene's start codon
Biological process: Ornithine degradation
Regulator family: RF00518
Regulog: speF - Rhizobiales

Regulated operons:
- speF. Element: GCTTGCCCAAAGTCG... at -431 (score 309.2). Genes: speF (BQ10050): Ornithine decarboxylase (EC 4.1.1.17) / Arginine decarboxylase (EC 4.1.1.19).
